Pathway figure: InterferonG signaling pathway and mutations in its components found in human uterine leiomyosarcoma
Paper: Molecular Mechanisms of Uterine Leiomyosarcomas: Involvement of Defect in LMP2 Expression. Takuma Hayashi, et al. Gene Regul Syst Bio. 2008;2:297-305. PMC2733082, F2
Candidate Homo sapiens genes, from OCR of the figure and alias matching: JAK1, JAK2, STAT1, IRF1

Caption: The interferon-γ signaling pathway and mutations in its components found in human uterine leiomyosarcoma. After binding of interferon-γ (IFN-γ) to the type II IFN receptor, Janus activated kinase 1 (JAK1) and JAK2 are activated and phosphorylate STAT1 (signal transducer and activator of transcription 1) on the tyrosine residue at position 701 (Tyr701). The tyrosine-phosphorylated form of STAT1 forms homodimers that translocate to the nucleus and bind GAS (IFN-γ-activated site) elements, which are present in the promoters of IFN-γ-regulated genes. The IFN-γ-activated JAKs also regulate, through as-yet-unknown intermediates, activation of the catalytic subunit (p110) of phosphatidylinositol 3-kinase (PI3K). The activation of PI3K ultimately results in downstream activation of protein kinase C-δ (PKC-δ), which in turm regulates phosphorylation of STAT1 on the serine residue at position 727 (Ser727). The phosphorylation of Ser727 is not essential for the translocation of STAT1 to the nucleus or for the binding of STAT1 to DNA, but it is required for full transcriptional activation. IFNGR1, IFN-γ receptor subunit 1; IFNGR2, IFN-γ receptor subunit 2. Investigation of human uterine LMS tissues (total of 14 cases of LMS tissue sections and normal tissue sections located in same tissue) for somatic mutations in the IFN-γ signal cascade, JAK1, JAK2, STAT1 and Lmp2 promoter region.
